# PRAMEF20
Organism: Homo sapiens
Identifier: Q5VT98
Protein name: PRAME family member 20

Regulation collected from pathway and interaction resources:
1. TRIM28 (Transcription intermediary factor 1-beta) regulates transcription of PRAMEF20 [PAZAR; PMID 17542650]

Intercellular roles and location: intracellular